O-antigen biosynthetic gene cluster from Pseudomonas aeruginosa (MIBiG BGC0000784)

Organism: Pseudomonas aeruginosa (NCBI taxon 287)
Biosynthetic class: saccharide
Locus: AF498400.1
Annotation: completeness unknown, quality questionable.

Compounds
- O-antigen

Genes, in cluster order
- AAM27535.1: RpsA
- AAM27536.1: HimD. predicted role: other
- AAM27537.1
- AAM27538.1: Wzz
- AAM27539.1
- AAM27540.1. predicted role: biosynthetic, additional
- AAM27541.1. predicted role: biosynthetic, additional
- AAM27542.1. predicted role: biosynthetic, additional
- AAM27543.1. predicted role: biosynthetic, additional; domain order Aminotran_1_2
- AAM27544.1. predicted role: biosynthetic, additional; domains Glycos_transf_1
- AAM27545.1. predicted role: biosynthetic, additional; domains Polysacc_synt
- AAM27546.1
- AAM27547.1. predicted role: biosynthetic, additional; domains Glycos_transf_2
- AAM27548.1. predicted role: biosynthetic, additional; domain order NAD_binding_4
- AAM27549.1. predicted role: biosynthetic, additional; domains Glycos_transf_1
- AAM27550.1. predicted role: biosynthetic, additional; domain order NAD_binding_4
- AAM27551.1. predicted role: biosynthetic, additional; domains Glycos_transf_4
- AAM27552.1

References: PMID 12057956